Impaired Sodium-Calcium Exchange
Key event 2287, AOP-Wiki

Level of organisation: Cellular
Upstream events: Increased, intracellular sodium (Na+)
Downstream events: Increased, Intracellular Calcium overload

Part of:
- Decreased Na/K ATPase activity leading to heart failure (AOP 556, as key event)